Organism: Escherichia coli K-12 MG1655
General function: transcription, DNA-templated
Specific function: Could be the regulator of the abg operon.

Gene Ontology
Function: DNA binding; sequence-specific DNA binding transcription factor activity; transcription, DNA-templated

Protein: HTH-type transcriptional regulator AbgR (abgR, b1339, UniProt P77744)